Possible Homo sapiens genes, matched automatically to the figure's text: BAMBI, SMAD4, MIR1246, IFNG, TNF, CUL1, SKP1, TGFBR1, MIR583, SP1, MIR1203, MIR2117, MIR6071, DAXX, RHOA, INHBA, FST, NODAL, RBX1, MIR331
Possible Mus musculus genes, matched automatically to the figure's text: Bambi, tp, Smad4, ras, Mir365-1, Ifng, Tnf, Cul1, Skp1, Tgfbr1, Sp1, tu, Daxx, Mir129-1, Mir1291, Rhoa, Inhba, Fst, Nodal, Rbx1, Smad2, Smad3, Tgfa, Mir331

Caption: Dysregulated genes and associated miRNAs in the KEGG TGFβ-signaling pathway
Paper: The TGFβ-signaling pathway and colorectal cancer: associations between dysregulated genes and miRNAs. Andrew J. Pellatt, et al. J Transl Med. 2018;16:191. PMC6038278, F1
Pathway figure: Dysregulated genes and associated miRNAs in the KEGG TGFBeta-signaling pathway
